Eprs: innate immunity interactions
Curated in InnateDB. Organism: Mus musculus.

- Eed interacts with Eprs (physical association). coimmunoprecipitation, stem cell, embryo, PMID 24457600; affinity chromatography technology, PMID 24457600